Relations of Homo sapiens SERPINA1 in Comparative Toxicogenomics Database, through Pathway Commons
Pathway Commons computed the links between genes from records about chemicals. Many just mean that two genes share a chemical or a treatment in the cited papers.

SERPINA1 changes the state of CASP3; CASP4.
SERPINA1 has its expression controlled by BMP4 [PMID 34480604]; EGF [PMID 34480604]; ESR1 [PMID 14699072]; FGF1 [PMID 34480604]; FGF2 [PMID 34480604]; FGF9 [PMID 34480604]; HGF [PMID 34480604]; INHBA [PMID 34480604]; WNT3A [PMID 34480604].
SERPINA1 has its state changed by ABCB1 [PMID 23896426, 25728017]; ABCG2 [PMID 23896426, 37660740]; ALAD [PMID 16341691, 19515364, 20510440, 23896426, 30025905, 30081045]; ALDH2 [PMID 23896426, 28212632]; ATOX1 [PMID 23896426, 32278528]; ATP7A [PMID 11350187, 14985339, 15467011, 15923132, 21336677, 23345593 and 5 more]; ATP7B [PMID 16549536, 23896426, 24368744, 24522273, 32278528]; BACH1 [PMID 23896426, 36096218]; CA1 [PMID 23720494, 23896426]; CLDN3 [PMID 23053666, 23896426]; CLDN4 [PMID 23053666, 23896426]; EGF [PMID 1502195, 23896426]; ESR1 [PMID 23896426, 31689473]; GCLC [PMID 23896426]; GCLM [PMID 23896426, 25728017]; GSTT1 [PMID 23896426, 25728017]; HECTD4 [PMID 23896426, 28212632]; HSPA1B [PMID 16513158, 23896426]; IFNA1 [PMID 16005709, 23896426]; IFNA13 [PMID 16005709, 23896426]; IFNG [PMID 19306086, 23896426]; IL1A [PMID 1502195, 9278552, 23896426]; IL1B [PMID 1502195, 23896426]; IL6 [PMID 16513158, 20471814, 21333594, 23896426]; LEP [PMID 10965932, 23896426].
SERPINA1 has its state changed by MCOLN1 [PMID 20864526, 23896426]; MIR182 [PMID 22045813, 23896426]; MIR183 [PMID 22045813, 23896426]; MIR96 [PMID 22045813, 23896426]; MT1A [PMID 22995156, 23896426]; MT2A [PMID 20303360, 21328412, 22005883, 23896426]; MTHFR [PMID 23896426, 24583748]; MYL2 [PMID 23896426, 28212632]; NBDY [PMID 23720494, 23896426]; NGB [PMID 19154338, 23896426]; PPCDC [PMID 23720494, 23896426]; PSEN1 [PMID 21239495, 23896426]; SCO1 [PMID 21563821, 23896426]; SCO2 [PMID 21563821, 23345593, 23896426]; SELENBP1 [PMID 23720494, 23896426]; SLC11A2 [PMID 12388109, 19306086, 22562489, 23896426, 25483413, 28904291]; SLC30A1 [PMID 18615482, 23896426]; SLC30A2 [PMID 17065149, 17126599, 17349999, 19494234, 19496757, 23896426]; SLC30A3 [PMID 17349999, 23896426]; SLC30A5 [PMID 17234632, 23896426]; SLC30A8 [PMID 16984975, 23896426]; SLC31A1 [PMID 23896426, 25594011, 32278528]; SLC31A2 [PMID 23896426, 24522273]; SLC39A1 [PMID 11301334, 12888280, 14525987, 15322118, 17126599, 23896426 and 1 more]; SLC39A14 [PMID 23896426, 28904291].
SERPINA1 has its state changed by SLC39A4 [PMID 12801924, 14709598, 15322118, 17126599, 17202136, 23896426]; SLC39A6 [PMID 12839489, 17126599, 18272141, 23896426]; SLC39A8 [PMID 18390834, 22345571, 23896426, 26102734, 34822840]; SLC47A1 [PMID 23896426, 27871888]; SLC47A2 [PMID 23896426, 27871888]; SLC4A7 [PMID 17687451, 23896426]; SLC8A1 [PMID 10329968, 23896426, 25579632]; SMIM1 [PMID 23720494, 23896426]; STIM1 [PMID 23896426, 24953315]; TNF [PMID 7532385, 16513158, 19306086, 22345571, 23896426]; TRPC1 [PMID 23896426, 24953315]; TRPM7 [PMID 23896426, 30770447, 32080757]; TRPV5 [PMID 23896426, 23968883]; TRPV6 [PMID 21146870, 23896426, 23968883]; VDR [PMID 19515364, 20692022, 23433214, 23896426].
SERPINA1 is affected by 17beta-estradiol [PMID 14699072, 16202921, 19619570, 21185374, 25321415]; 2,3,7,8-tetrachlorodibenzodioxine [PMID 19619570, 21296121]; 5-aza-2'-deoxycytidine [PMID 19194470]; Arsenic Trioxide [PMID 29633893]; CGP 52608 [PMID 28238834]; CHIR 99021 [PMID 34480604]; Copper; L-ascorbic acid [PMID 34480604]; L-ascorbic acid 2-phosphate [PMID 34480604]; Resveratrol [PMID 25888808]; Selenium [PMID 21481475]; XAV939 [PMID 34480604]; Zinc deficiency; acetylsalicylic acid [PMID 17303692]; afimoxifene [PMID 16849584]; all-trans-retinoic acid [PMID 33167477]; arotinoid acid [PMID 34480604]; belinostat [PMID 27188386]; benzo[a]pyrene [PMID 27901495]; bisphenol A [PMID 30903817]; cadmium atom [PMID 21481475]; cadmium dichloride [PMID 12760830]; caffeine [PMID 18444173]; calcitriol [PMID 26485663]; cannabidiol [PMID 31518892].
SERPINA1 is affected by chromium(3+) trichloride [PMID 12122574]; chromium(6+) [PMID 30690063]; cobalt dichloride [PMID 22079246]; copper(II) sulfate [PMID 19549813]; cortisol [PMID 34480604]; cyclosporin A [PMID 27989131]; cytarabine [PMID 19194470]; dexamethasone [PMID 8392465, 10380089, 34742744]; diazinon [PMID 22964155]; entinostat [PMID 27188386]; folic acid [PMID 34742744]; genistein [PMID 12075121, 18444173, 20884965]; hydrogen peroxide [PMID 20044591]; lead(0); lipopolysaccharide [PMID 28070326]; methylmercury chloride [PMID 23179753, 27188386]; nickel atom [PMID 25583101]; obeticholic acid [PMID 27939613]; ochratoxin A [PMID 29098329]; paracetamol [PMID 16687475, 22230336, 29067470]; perfluorooctanoic acid [PMID 26879310, 34958885]; potassium chromate [PMID 22714537]; propanal [PMID 26079696]; silicon dioxide [PMID 25895662]; sirolimus [PMID 20511674].
SERPINA1 is affected by sodium dichromate [PMID 12760830]; succimer [PMID 26378955]; thapsigargin [PMID 21692457]; valproic acid [PMID 23179753, 27188386, 34742744]; zoledronic acid [PMID 24714768].
SERPINA1 is in a complex with RORA.